Pathway figure: De novo vesicle formation and growth: an integrative approach to artificial cells
Paper: De novo vesicle formation and growth: an integrative approach to artificial cells. Ahanjit Bhattacharya, et al. Chem Sci. 2017 Dec 1;8(12):7912-7922. PMC5858084, F1

Caption: . De novo formation of phospholipids based on the biosynthetic pathway, which involves multiple membrane-bound enzyme-catalyzed steps, substrates and cofactors [GPAAT: glycerol-3-phosphate: acyl-CoA acyltransferase, LPAAT: lysophosphatidic acid acyltransferase, G3P: glycerol 3-phosphate, CoA: coenzyme A, FACoA: fatty acyl coenzyme A, LPA: lysophosphatidic acid, PA: phosphatidic acid, PL: phospholipid].
